A compound

[Properties]
Formula: C19H21NO3
Exact mass: 311.1521
Mol weight: 311.37

[Reactions]
7-O-Acetylsalutaridinol <=> this compound + Acetate (R04769, EC 4.2.99.24)
this compound + 2-Oxoglutarate + Oxygen <=> Neopinone + Formaldehyde + Succinate + CO2 (R05126, EC 1.14.11.31)
this compound + 2-Oxoglutarate + Oxygen <=> Oripavine + Formaldehyde + Succinate + CO2 (R05127, EC 1.14.11.32)

[Pathways]
Isoquinoline alkaloid biosynthesis (map00950)
Biosynthesis of alkaloids derived from shikimate pathway (map01063)
Metabolic pathways (map01100)
Biosynthesis of secondary metabolites (map01110)
Opioid analgesics (map07039)

[Modules]
Morphine biosynthesis, (S)-reticuline => morphine (M00944)

[Classification]
Phytochemical compounds > Alkaloids > Alkaloids derived from tyrosine > Isoquinoline alkaloids
Narcotics and psychotropics in Japan [br08308.html] > Narcotics by Control Act Article 2 Table 1 (76 substances)

This compound is Thebaine.
KEGG compound C06173

[Cross-references]
CAS: 115-37-7
PubChem: 8424
ChEBI: 9519
KNApSAcK: C00001924
PDB-CCD: D4R[PDBj]
J-GLOBAL: J5.266C
